Metabolic engineering of rice endosperm towards higher vitamin B1 accumulation
Metabolic engineering of rice endosperm towards higher vitamin B1 accumulation. Simon Strobbe, et al. Plant Biotechnol J. 2021 Jun;19(6):1253-1267. PMC8196658, F1

Thiamin biosynthesis in plants and construct design. (a) Comprehensive schematic representation of thiamin biosynthesis in planta adapted from (Strobbe and Van Der Straeten, ). Synthesis of pyrimidine and thiazole moieties as well as their condensation occurs in plastids. Biosynthesis pathway is shown in blue, enzymes in black. Transport across membranes is proposed to be carrier‐mediated (barrels), of which the identified mitochondrial TPP carrier is indicated (red barrel) (Frelin et al., ). The chemical structure of thiamin is depicted, of which the free hydroxyl group can be pyrophosphorylated by the action of thiamin pyrophophokinase (TPK). End product feedback, performed by TPP on the THIC riboswitch, is depicted in red. Products: Gly, glycine; NAD+, nicotinamide adenine dinucleotide; SAM, S‐adenosylmethionine; AIR, 5‐aminoimidazole ribonucleotide; HET‐P, 4‐methyl‐5‐β‐hydroxyethylthiazole phosphate; HMP‐P, 4‐amino‐2‐methyl‐5‐hydroxymethylpyrimidine phosphate; HMP‐PP, HMP‐pyrophosphate; TMP, thiamin monophosphate; TPP, thiamin pyrophosphate. Enzymes: THIC, HMP‐P synthase; THI1, HET‐P synthase; TH1, HMP‐P kinase/TMP pyrophosphorylase; TH2, TMP phosphatase; TPK, thiamin pyrophophokinase. (b) Simplified schematic representation of B1 vitamer biosynthesis, focusing on important steps in the light of biofortification strategies. Here, the pyrimidine branch (THIC and HMP) is indicated in blue, the thiazole branch (THI1 and HET) in orange and the downstream pathway towards B1 vitamers (TH1 and thiamin) in green. (c) Schematic representation of the T‐DNA inserts utilized in the endosperm‐specific thiamin biofortification approaches. Grey arrows represent promoters. Coloured arrows illustrate coding sequences (CDS) (THIC, blue; THI1, orange; TH1, green), in which the length of the arrow corresponds to the relative length of the CDS. Blocks depict terminators. Abbreviations: LB, left border; RB, right border; T35S, cauliflower mosaic virus 35S terminator; 35S, cauliflower mosaic virus promoter; Tnos, nopaline synthase terminator; HPTII, hygromycin phosphotransferase (conferring hygromycin B resistance); Glub1, Glutelin B1 promoter; Glob, Globulin promoter; THIC, Arabidopsis 4‐amino‐2‐methyl‐5‐hydroxymethylpyrimidine phosphate (HMP‐P) synthase (At2g29630); THI1, Arabidopsis 4‐methyl‐5‐β‐hydroxyethylthiazole phosphate (HET‐P) synthase (At5g54770); TH1, Arabidopsis bifunctional 4‐amino‐2‐methyl‐5‐hydroxymethylpyrimidine phosphate (HMP‐P) kinase/thiamin monophosphate (TMP) pyrophosphorylase (At1g22940).
